MNXR199158: reaction in the MetaNetX namespace

Reaction: 5,7,8-Trihydroxy-2-(4-hydroxyphenyl)-2,3-dihydro-4H-chromen-4-one (MNXM1556140) = (2E,4E)-2,4-Dihydroxy-4-[6-(4-hydroxyphenyl)-2,4-dioxodihydro-2H-pyran-3(4H)-ylidene]but-2-enoate (MNXM1556141)
Not balanced or not checked.
Compounds:
- 5,7,8-Trihydroxy-2-(4-hydroxyphenyl)-2,3-dihydro-4H-chromen-4-one (MNXM1556140; keggC:C22568), C15H12O6, charge 0, SMILES O=C1CC(C2=CC=C(O)C=C2)OC2=C1C(O)=CC(O)=C2O
- (2E,4E)-2,4-Dihydroxy-4-[6-(4-hydroxyphenyl)-2,4-dioxodihydro-2H-pyran-3(4H)-ylidene]but-2-enoate (MNXM1556141; keggC:C22569), C15H12O8, charge 0, SMILES O=C(O)/C(O)=C\C(O)=C1\C(=O)CC(C2=CC=C(O)C=C2)OC1=O

The same reaction in each source database:
- KEGG R13075: 5,7,8-Trihydroxy-2-(4-hydroxyphenyl)-2,3-dihydro-4H-chromen-4-one <=> (2E,4E)-2,4-Dihydroxy-4-[6-(4-hydroxyphenyl)-2,4-dioxodihydro-2H-pyran-3(4H)-ylidene]but-2-enoate
